Caption: Biosynthetic pathway of serotonin.
Paper: Tryptophan Metabolic Pathways and Brain Serotonergic Activity: A Comparative Review. Erik Höglund, et al. Front Endocrinol (Lausanne). 2019;10:158. PMC6463810, Figure 1
Pathway figure: Biosynthetic pathway of serotonin
